Multicopper oxidase abr1 (gene ABR1, UniProt Q4WZB4, HMDBP13694); also called Conidial pigment biosynthesis oxidase abr1

Organism: Aspergillus fumigatus Af293
EC: 1.-.-.-
Specific function: Multicopper oxidase; part of the gene cluster that mediates the biosynthesis of dihydroxynaphthalene (DHN)-melanin, a bluish-green pigment and a structural component of the conidial wall (PubMed:10515939, PubMed:14970241, PubMed:19156203). The first step of the pathway is the production of the heptaketide naphtopyrone YWA1 by the polyketide synthase alb1 though condensation of acetyl-CoA with malonyl-CoA (PubMed:10515939). The naphtopyrone YWA1 is then converted to the pentaketide 1,3,6,8-tetrahydroxynaphthalene (1,3,6,8-THN) by the heptaketide hydrolyase ayg1 though chain-length shortening (PubMed:10515939,). 1,3,6,8-THN is substrate of the hydroxynaphthalene reductase arp2 to yield scytalone (PubMed:10515939). The scytalone dehydratase arp1 then reduces scytalone to 1,3,8-THN (PubMed:10515939). 1,3,8-THN is also substrate of the hydroxynaphthalene reductase arp2 to yield vermelone (PubMed:10515939). Vermelone is further converted by the multicopper oxidase abr1 to 1,8-DHN (PubMed:10515939). Finally the laccase abr2 transforms 1,8-DHN to DHN-melanin (PubMed:10515939). DHN-melanin biosynthesis appears to be initiated in endosomes where early enzymes (abl1, ayg1, arp1 and arp2) localize, with exocytosis leading to melanin deposition on the cell surface where late enzymes (abr1 and abr2) localize (PubMed:26972005). DHN-melanin is an important structural component of the outer cell wall and is required for the presence of conidial surface hydrophobins (PubMed:19703288). DHN-melanin plays also a crucial role in fungal virulence, including a protective role against the host's immune defenses (PubMed:19156203, PubMed:20145078, PubMed:21747802, PubMed:21573171, PubMed:24818666). DHN-melanin protects also conidia against amoeba predation (PubMed:25684622).
Domains: Cu-oxidase (PF00394), Cu-oxidase_2 (PF07731), Cu-oxidase_3 (PF07732)

Associated metabolites:
Laccase

Pathways:
melanin biosynthesis

Gene Ontology:
Biological process: reductive iron assimilation; iron ion transmembrane transport; cellular response to iron ion starvation; melanin biosynthetic process; pigment biosynthetic process
Cellular component: cell surface; high-affinity iron permease complex; extracellular region
Molecular function: ferroxidase activity; oxidoreductase activity; copper ion binding

References:
PMID 16372009, PMID 10515939, PMID 19703288, PMID 19156203, PMID 20145078, PMID 21747802, PMID 21573171, PMID 24818666, PMID 25684622, PMID 26972005, PMID 14970241, PMID 24123270